Curated chemical-gene interactions, Comparative Toxicogenomics Database
Organism: Cavia porcellus

Effects on cell and tissue processes:
- the compound results in increased positive regulation of delayed rectifier potassium channel activity, in Myocytes, Cardiac (PMID 23103450)
- the compound results in increased positive regulation of delayed rectifier potassium channel activity, in Cells, Cultured (PMID 23103450)
- the compound results in increased positive regulation of transcription by RNA polymerase II, in Cells, Cultured (PMID 23103450)
- the compound results in increased positive regulation of transcription by RNA polymerase II, in Myocytes, Cardiac (PMID 23103450)

Compound: Matrines (MeSH D000093842)
